L-tryptophan biosynthesis in Burkholderia ambifaria (strain ATCC BAA-244 / DSM 16087 / CCUG 44356 / LMG 19182 / AMMD) (Burkholderia cepacia (strain AMMD))

Class: Amino-acid biosynthesis

Sub-pathway: L-tryptophan from chorismate
Step 2 of 5: Anthranilate phosphoribosyltransferase, gene trpD (Bamb_0437), UniProt Q0BIM7, EC 2.4.2.18
  N-(5-phospho-beta-D-ribosyl)anthranilate + diphosphate = 5-phospho-alpha-D-ribose 1-diphosphate + anthranilate [RHEA:11768]
  Cofactors: Mg(2+)
  Function: Catalyzes the transfer of the phosphoribosyl group of 5-phosphorylribose-1-pyrophosphate (PRPP) to anthranilate to yield N-(5'-phosphoribosyl)-anthranilate (PRA).
  Evidence for the pathway: by sequence model
Step 4 of 5: Indole-3-glycerol phosphate synthase, gene trpC (Bamb_0436), UniProt Q0BIM8, EC 4.1.1.48
  1-(2-carboxyphenylamino)-1-deoxy-D-ribulose 5-phosphate + H(+) = (1S,2R)-1-C-(indol-3-yl)glycerol 3-phosphate + CO2 + H2O [RHEA:23476]
  Evidence for the pathway: by sequence model
